Signalling pathways in oesophageal adenocarcinoma
Targeting key signalling pathways in oesophageal adenocarcinoma: A reality for personalised medicine?. Richard R Keld, et al. World J Gastroenterol. 2011 Jun 21;17(23):2781-2790. PMC3120937, Figure 1

Signalling pathways in oesophageal adenocarcinoma. The pathways known to be operative in oesophageal adenocarcinoma are A: PI3-Kinase, B: Mitogen activated protein (MAP) Kinase, C: Wnt signalling and D: Nuclear factor-κB (NF-κB). The green arrows indicate activation, the red arrows indicate inhibition. Vascular epidermal growth factor (VEGF), human epidermal growth factor receptor 2 (HER2), epidermal growth factor receptor 1 (EGFR), insulin growth factor receptor (IGFR), hepatocyte growth factor receptor (MET), platelet derived growth factor receptor (PDGFR) and fibroblast growth factor receptor (FGFR) are the known receptor tyrosine kinase (RTK) associated with oesophageal adenocarcinomas. The pathways are complex and inter-connected. For example RTKs can activate all 4 known pathways. The ultimate biological response varies from cell proliferation, development, apoptosis, differentiation, inflammatory response, angiogenesis and invasion depending on which specific pathway or receptor is activated. A: PI3-Kinase pathway. RTK activates PI3-Kinase directly or through RAS. As a consequence of phosphorylation, PI3K recruits AKT. AKT inhibits tuberin, this allows activation of the Raptor/mTOR complex to activate transcriptional machinery. mTOR/raptor activates transcription factors and co-activator proteins cMyc and hypoxia inducible factor (HIF)-1α that drive the biological response of growth, proliferation, glycolysis, angiogenesis and invasion; B: MAP Kinase pathways. The 3 main MAP Kinase pathways are extracellular related kinase (ERK), p38 and JUN kinase (JNK). They are all activated by similar RTKs. The signalling pathways have a common feature of a cascade of phospho-proteins. A MAPKK Kinase (e.g. RAF), a MAPK Kinase [e.g. MAP ERK kinase (MEK)1/2] and a MAP Kinase (eg. ERK) transfer the signal onto multiple transcription factors on gene promoters[]. ERK signalling for example can alter the gene expression of over 200 genes[]. The subsequent biological response varies from cell proliferation, development, apoptosis, differentiation and inflammatory response, depending on the specific pathway activated; C: Wnt signalling. Wnt signalling exerts a biological response through release of β catenin into the nucleus with subsequent action on gene promoters. β catenin is released directly from RTK phosphorylation of Axin. Alternatively Wnt ligands bind to Frizzled receptors and form a complex with the LRP5/6 membrane receptor. The membrane receptor complex recruits dishevelled and axin from a cytoplasmic complex of dishevelled, Axin, adenomatous polyposis coli protein (APC) and β catenin. This allows release of β catenin; D: NF-κB pathway. NF-κB (p65p50) activates gene promoters only when released from IκB. Interleukin-8 (IL-8), tumour necrosis factor (TNF)α and radiation activate the pathway. Adding to complexity, ERK MAP Kinase and Wnt, through protein Kinase C, can also potentially activate NF-κB although this link has not been investigated in oesophageal adenocarcinoma.

Text mining of the figure suggests these Homo sapiens genes: EGFR, LRP6, LRP5, APC, CTNNB1, MTOR
